Multidrug resistance-associated protein 5 (gene ABCC5, UniProt O15440, HMDBP03958, locus 3q27); also called ATP-binding cassette sub-family C member 5, MOAT-C, Multi-specific organic anion transporter C, SMRP, pABC11

Organism: Homo sapiens
Type: transporter
EC: 7.6.2.-, 7.6.2.2
Location: Membrane; Multi-pass membrane protein
General function: Involved in ATP binding
Specific function: Acts as a multispecific organic anion pump which can transport nucleotide analogs
Domains: ABC_tran (PF00005), ABC_membrane (PF00664)

Pathways
Acetaminophen Metabolism Pathway (SMP00640); Azathioprine Action Pathway (SMP00427); Mercaptopurine Action Pathway (SMP00428); Mercaptopurine Metabolism Pathway (SMP00609); Thioguanine Action Pathway (SMP00430)

Associated metabolites
Glutathione (PMID 16539673); Cisplatin (PMID 11323161); Adefovir Dipivoxil (PMID 10840050); Dipyridamole (PMID 12695538); Probenecid (PMID 10893247); Mercaptopurine (PMID 10840050); Rifampin (PMID 11323161); Sulfinpyrazone (PMID 10840050); Cyclic AMP (PMID 10893247)

Gene Ontology
Component: integral to membrane; intrinsic to membrane; membrane part; cell part
Function: p-p-bond-hydrolysis-driven transmembrane transporter activity; primary active transmembrane transporter activity; active transmembrane transporter activity; atpase activity; atpase activity, coupled to transmembrane movement of substances; transmembrane transporter activity; nucleoside-triphosphatase activity; nucleotide binding; atp binding; adenyl ribonucleotide binding; binding; adenyl nucleotide binding; purine nucleoside binding; nucleoside binding; hydrolase activity; transporter activity; hydrolase activity, acting on acid anhydrides; hydrolase activity, acting on acid anhydrides, in phosphorus-containing anhydrides; pyrophosphatase activity; catalytic activity
Process: transmembrane transport; establishment of localization; transport

References
PMID 15489334, PMID 18669648, PMID 9827529, PMID 9270026, PMID 10438534, PMID 10721709, PMID 10840050, PMID 9325169